Organism: Homo sapiens
Source: MitoCarta3.0 (Rath et al. 2021, PMID:33174596)

Members (9):
- SLC25A46 (solute carrier family 25 member 46): (outer membrane)
- DNAJC11 (DnaJ heat shock protein family (Hsp40) member C11): (outer membrane)
- SAMM50 (SAMM50 sorting and assembly machinery component): (outer membrane)
- CHCHD3 (coiled-coil-helix-coiled-coil-helix domain containing 3): (inner membrane)
- MTX2 (metaxin 2): (outer membrane)
- ATAD3A (ATPase family AAA domain containing 3A): (inner membrane)
- ATAD3B (ATPase family AAA domain containing 3B): (inner membrane)
- MTX1 (metaxin 1): (outer membrane)
- MTX3 (metaxin 3): (outer membrane)

Mitochondrial pathway: Intramitochondrial membrane interactions
Parent terms: is a Mitochondrial dynamics and surveillance
